2-3-CARBOXY-3-METHYLAMMONIOPROPYL-L- (cpd21849) in ModelSEED biochemistry

formula C11H18N4O3R2, charge 2; SMILES *[NH2+][C@@H](Cc1c[nH]c(CC[C@H]([NH2+]C)C(=O)[O-])[nH+]1)C(*)=O

Synonyms: 2-[(3S)-3-carboxy-3-(methylamino)propyl]-L-histidine residue; 2-[(3S)-3-carboxy-3-(methylamino)propyl]-L-histidine zwitterionic residue; 2-[3-carboxy-3-(methylammonio)propyl]-L-histidine in eEF-2; a 2-[(3S)-3-carboxy-3-(methylammonio)propyl]-L-histidine-[translation elongation factor 2]; a 2-[3-carboxy-3-(methylammonio)propyl]-L-histidine; a [3-[[4-(2-amino-2-carboxy-ethyl)-1H-imidazol-2-yl]]-1-carboxy- propyl]-methyl-ammonium

MetaCyc 2-3-CARBOXY-3-METHYLAMMONIOPROPYL-L-; ChEBI 82693

Formed in:
- S-Adenosyl-L-methionine + 2-(3-Carboxy-3-aminopropyl)-L-histidine <=> S-Adenosyl-homocysteine + H+ + 2-3-CARBOXY-3-METHYLAMMONIOPROPYL-L- (rxn21735, EC 2.1.1.98)
Consumed in:
- S-Adenosyl-L-methionine + 2-3-CARBOXY-3-METHYLAMMONIOPROPYL-L- <=> S-Adenosyl-homocysteine + 2 H+ + 3-carboxy-3-dimethylammonio-propyl-L-his (rxn21739, EC 2.1.1.98)